MNXR194510: reaction in the MetaNetX namespace

Reaction: a 1-hydroxy-3-oxo steroid = a 3-oxo-Delta(1)-steroid + H2O
Not balanced or not checked.
Compounds:
- a 1-hydroxy-3-oxo steroid (MNXM1133397; chebi:157752), C19H29O2*, charge 0, SMILES [*]C1CCC2C3CCC4CC(=O)CC(O)C4(C)C3CCC12C
- a 3-oxo-Delta(1)-steroid (MNXM728767; chebi:20156), C19H27O*, charge 0, SMILES [*]C1CCC2C3CCC4CC(=O)C=CC4(C)C3CCC12C
- H2O (WATER; mnx:WATER), H2O, charge 0, SMILES [H]O[H]

The same reaction in each source database:
- Rhea 65852: a 3-oxo-Delta(1)-steroid + H2O = a 1-hydroxy-3-oxo steroid
